Possible Homo sapiens genes, matched automatically to the figure's text: RPL5, MDM2, RPL11

Caption: Schematic representation of the nucleolar surveillance pathway. Under normal growth conditions (left), ribosomal proteins (RPs) are assembled with ribosomal RNA into the 40S and 60S subunits in the nucleolus. p53 activity is maintained at low levels by ubiquitin-mediated degradation induced by MDM2. Following nucleolar stress (right), ribosome biogenesis is halted thus RPs, rRNAs, and other nucleolar proteins are released into the nucleoplasm. RPL5 and RPL11 are free to bind to MDM2 and prevent p53 ubiquitylation. p53 is then available for regulation of its target genes leading to cellular responses like cell cycle arrest, senescence, apoptosis and autophagy.
Paper: Targeting the RNA Polymerase I Transcription for Cancer Therapy Comes of Age. Rita Ferreira, et al. Cells. 2020 Feb;9(2):266. PMC7072222, F2
Pathway figure: Nucleolar surveillance pathway
